# CAPG-PRMT5 complex

Organism: Homo sapiens
Source: CORUM
Cell line: HEK293T cells
Purification: coimmunoprecipitation; pull down
Reference: PMID 29721098

CAPG suppressed PRMT5 binding to the STC-1 gene promoter, which decreased PRMT5-dependent histone H4R3 methylation and subsequent decrease of CpG DNA methylation, resulting in enhanced STC-1 transcription . Therefore, CAPG and PRMT5 expression may be a promising biomarker to determine prognosis in breast cancer (PMID:29721098).

Subunits (2):
- CAPG (capping actin protein, gelsolin like): Macrophage-capping protein
- PRMT5 (protein arginine methyltransferase 5): Protein arginine N-methyltransferase 5

Functions: regulation of DNA-templated transcription
Disease: OMIM:114480 Breast cancer. PRMT5 interacts with CAPG and predicts a favorable prognosis in breast cancer (PMID:29721098).
